Pathway figure: F igure  1.—
Paper: Conditional Switches for Extracellular Matrix Patterning in Drosophila melanogaster. Arvinder Khokhar, et al. Genetics. 2008 Mar;178(3):1283-1293. PMC2278091, F igure  1.—
Text mining of the figure suggests these Homo sapiens genes: STAR, EGFR, SRC, GRB2, VHL, RHO, CTNNB1, SMAD4, ARC, CDH1

Caption: Outline of signaling pathways affecting tubulogenesis. Canonical pathway components are indicated in black. Details of Drosophila homologs are indicated in blue. Genes identified in this study are indicated in red. The ETS domain is a DNA-binding domain that specifically interacts with sequences containing the common core trinucleotide GGA and is involved in protein–protein interactions with cofactors that help determine its biological activity. RBPs, receptor binding proteins; ROS, reactive oxygen species.
